Pathway: ubiquinone biosynthesis
Organism: Actinobacillus pleuropneumoniae serotype 5b (strain L20)

Class: Cofactor biosynthesis

Member: 4-hydroxybenzoate octaprenyltransferase, gene ubiA (APL_0822), UniProt A3N0I2, EC 2.5.1.39
  all-trans-octaprenyl diphosphate + 4-hydroxybenzoate = 4-hydroxy-3-(all-trans-octaprenyl)benzoate + diphosphate [RHEA:27782]
  Cofactors: Mg(2+)
  Location: Cell inner membrane; Multi-pass membrane protein
  Evidence for the pathway: by sequence model
Member: 3-octaprenyl-4-hydroxybenzoate carboxy-lyase, gene ubiD (APL_1439), UniProt A3N287, EC 4.1.1.98
  a 4-hydroxy-3-(all-trans-polyprenyl)benzoate + H(+) = a 2-(all-trans-polyprenyl)phenol + CO2 [RHEA:41680]
  Cofactors: prenylated FMN, Mn(2+)
  Location: Cell membrane; Peripheral membrane protein
  Function: Catalyzes the decarboxylation of 3-octaprenyl-4-hydroxy benzoate to 2-octaprenylphenol, an intermediate step in ubiquinone biosynthesis.
  Evidence for the pathway: by sequence model
Member: Ubiquinone biosynthesis O-methyltransferase, gene ubiG (APL_0285), UniProt A3MZ07, EC 2.1.1.222, 2.1.1.64
  a 3-demethylubiquinol + S-adenosyl-L-methionine = a ubiquinol + S-adenosyl-L-homocysteine + H(+) [RHEA:44380]
  a 3-(all-trans-polyprenyl)benzene-1,2-diol + S-adenosyl-L-methionine = a 2-methoxy-6-(all-trans-polyprenyl)phenol + S-adenosyl-L-homocysteine + H(+) [RHEA:31411]
  Function: O-methyltransferase that catalyzes the 2 O-methylation steps in the ubiquinone biosynthetic pathway.
  Evidence for the pathway: by sequence model
Regulator: Probable protein kinase UbiB, gene ubiB (APL_1984), UniProt A3N3S2, EC 2.7.-.-
  Location: Cell inner membrane; Single-pass membrane protein
  Function: Is probably a protein kinase regulator of UbiI activity which is involved in aerobic coenzyme Q (ubiquinone) biosynthesis.
